Relations of Homo sapiens PPT1 in Recon X, through Pathway Commons
The pairs below are inferred automatically from reactions and complexes. Any citations are for those, not for the pair itself.

PPT1 catalyses a step that follows the step catalysed by GRHPR [PMID 216417, 2537226, 2689175, 6252205, 9038835, 16753811].
PPT1 catalyses a step that precedes the step catalysed by BPGM [PMID 216417, 254224, 2537226, 6252205, 16753811, 28245076 and 1 more]; MIA3 [PMID 216417, 2537226, 6252205, 16753811]; PGAM1 [PMID 216417, 254224, 2537226, 6252205, 16753811, 28245076 and 1 more]; PGK1 [PMID 216417, 2537226, 6252205, 16753811]; PGK2 [PMID 216417, 2537226, 6252205, 16753811]; PHGDH [PMID 216417, 2537226, 6252205, 10713460, 16753811].
PPT1 controls consumption of D-glycerate [PMID 216417, 2537226, 6252205, 16753811].
PPT1 controls production of 3-phosphonato-D-glycerate(3-) [PMID 216417, 2537226, 6252205, 16753811].